Abscisic acid degradation in Oryza sativa subsp. japonica (Rice)

Class: Plant hormone degradation

Member: Abscisic acid 8'-hydroxylase 1, gene CYP707A5 (Os02g0703600), UniProt Q05JG2, EC 1.14.14.137
  2-cis-(+)-abscisate + reduced [NADPH--hemoprotein reductase] + O2 = (+)-8'-hydroxyabscisate + oxidized [NADPH--hemoprotein reductase] + H2O + H(+) [RHEA:12897]
  Cofactors: heme
  Location: Endoplasmic reticulum membrane; Single-pass membrane protein
Member: Abscisic acid 8'-hydroxylase 2, gene CYP707A6 (Os08g0472800), UniProt Q6ZDE3, EC 1.14.14.137
  2-cis-(+)-abscisate + reduced [NADPH--hemoprotein reductase] + O2 = (+)-8'-hydroxyabscisate + oxidized [NADPH--hemoprotein reductase] + H2O + H(+) [RHEA:12897]
  Cofactors: heme
  Location: Membrane; Single-pass membrane protein
Member: Abscisic acid 8'-hydroxylase 3, gene CYP707A7 (Os09g0457100), UniProt Q0J185, EC 1.14.14.137
  2-cis-(+)-abscisate + reduced [NADPH--hemoprotein reductase] + O2 = (+)-8'-hydroxyabscisate + oxidized [NADPH--hemoprotein reductase] + H2O + H(+) [RHEA:12897]
  Cofactors: heme
  Location: Membrane; Single-pass membrane protein
  Function: Involved in the oxidative degradation of abscisic acid.
